Bialaphos biosynthesis in Streptomyces hygroscopicus

Class: Secondary metabolite biosynthesis

Member: 2-phosphinomethylmalate synthase, gene Pmms, UniProt Q9LCB4, EC 2.3.3.18
  3-(hydrohydroxyphosphoryl)pyruvate + acetyl-CoA + H2O = phosphinomethylmalate + CoA + H(+) [RHEA:26068] PMID:3170341, PMID:3781934
  Cofactors: Mn(2+), Co(2+)
  Regulation: Strongly inhibited by p-chloromercuribenzoate (pCMB), iodoacetamide (IA) and EDTA.
  Function: Involved in the biosynthesis of phosphinothricin tripeptide (PTT), also known as bialaphos (BA), a natural-product antibiotic and potent herbicide. Catalyzes the condensation berween phosphinopyruvic acid (PPA), an analog of oxalacetic acid, and acetyl-CoA to form R-2-phosphinomethylmalic acid (PMM) (PubMed:3170341, PubMed:3781934). Can also act on oxaloacetate, but shows no activity when acetyl-CoA is substituted by propionyl-CoA or butyryl-CoA (PubMed:3170341).
  Evidence for the pathway: curator inference (PMID:3170341, PMID:3781934)
Member: Acetyl-hydrolase, gene bah, UniProt Q01109, EC 3.1.1.-
  Function: This protein removes the N-acetyl group from bialaphos as one of the final steps of biosynthesis of phosphinothricin tripeptide (PTT), also known as bialaphos (BA), a natural-product antibiotic and potent herbicide.
Member: Carboxyvinyl-carboxyphosphonate phosphorylmutase, gene bcpA, UniProt P11435, EC 2.7.8.23
  1-carboxyvinyl carboxyphosphonate + H(+) = 3-(hydrohydroxyphosphoryl)pyruvate + CO2 [RHEA:14045]
  Function: Catalyzes the formation of an unusual C-P bond that is involved in the biosynthesis of phosphinothricin tripeptide (PTT), also known as bialaphos (BA), a natural-product antibiotic and potent herbicide. Catalyzes the rearrangement of the carboxyphosphono group of CPEP to form the C-P bond of phosphinopyruvate.
  Evidence for the pathway: curator inference
Member: Phosphoenolpyruvate phosphomutase, gene bcpB, UniProt P29247, EC 5.4.2.9
  phosphoenolpyruvate + H(+) = 3-phosphonopyruvate [RHEA:17013]
  Function: Formation of a carbon-phosphorus bond by converting phosphoenolpyruvate (PEP) to phosphonopyruvate (P-Pyr).
Member: Phosphonopyruvate decarboxylase, gene bcpC, UniProt Q54271, EC 4.1.1.82
  3-phosphonopyruvate + H(+) => phosphonoacetaldehyde + CO2 [RHEA:20768] PMID:9127192
  Cofactors: thiamine diphosphate, Mg(2+)
  Function: Involved in the biosynthesis of phosphinothricin tripeptide (PTT), also known as bialaphos (BA), a natural-product antibiotic and potent herbicide (PubMed:9127192). Catalyzes the decarboxylation of phosphonopyruvate (PnPy) to generate phosphonoacetaldehyde (PnAA) (PubMed:9127192).
  Evidence for the pathway: experimental (PMID:9127192, PMID:10786631)
